Interleukin-36 beta (IL36B) receptor signaling via IL1RL2-IL1RAP (Human)
Organism: Homo sapiens
Type: Gene Ontology causal activity model
Created with GO AI HUB.
Rebuilt on noctua-dev on 2026-09-29 from the merged go-cam-drop-box file gomodel:gcdb-6a3a464f-87d2-40ef-9aae-a0cb309bda69 (legacy YAML-only submission, see go-cam-drop-box#29); content verified identical.
Gene products: IL1RAP, IL36B, IL36R, IRAK4, MAPK14, MYD88, RELA

Steps, upstream to downstream:
1. cytokine activity, enabled by IL36B [direct assay: PMID 14734551]
   input: IL36R [PMID 14734551]
   occurs in: extracellular region [PMID 14734551]
   part of: cytokine-mediated signaling pathway [PMID 14734551]
   directly positively regulates (+) step 2 (IL36R cytokine receptor activity) [direct assay: PMID 14734551]

2. cytokine receptor activity, enabled by IL36R [direct assay: PMID 14734551]
   input: IL1RAP [PMID 14734551]
   occurs in: plasma membrane [PMID 14734551]
   part of: cytokine-mediated signaling pathway [PMID 14734551]
   directly positively regulates (+) step 3 (IL1RAP coreceptor activity) [direct assay: PMID 14734551]

3. coreceptor activity, enabled by IL1RAP [direct assay: PMID 14734551]
   input: MYD88 [PMID 14734551]
   occurs in: plasma membrane [PMID 14734551]
   part of: cytokine-mediated signaling pathway [PMID 14734551]
   directly positively regulates (+) step 4 (MYD88 signaling adaptor activity) [curator inference: PMID 14734551]

4. signaling adaptor activity, enabled by MYD88 [curator inference: PMID 14734551]
   input: IRAK4 [PMID 14734551]
   occurs in: cytosol [PMID 14734551]
   part of: canonical NF-kappaB signal transduction (part of cytokine-mediated signaling pathway) [PMID 14734551]
   directly positively regulates (+) step 5 (IRAK4 protein serine/threonine kinase activity) [curator inference: PMID 14734551]

5. protein serine/threonine kinase activity, enabled by IRAK4 [curator inference: PMID 14734551]
   occurs in: cytosol [PMID 14734551]
   part of: canonical NF-kappaB signal transduction (part of cytokine-mediated signaling pathway) [PMID 14734551]
   indirectly positively regulates (+) step 7 (RELA DNA-binding transcription factor activity, RNA polymerase II-specific) [curator inference: PMID 14734551]; step 6 (MAPK14 MAP kinase activity) [curator inference: PMID 14734551]

6. MAP kinase activity, enabled by MAPK14 [curator inference: PMID 14734551]
   occurs in: cytosol [PMID 14734551]
   part of: inflammatory response (part of cytokine-mediated signaling pathway) [PMID 14734551]

7. DNA-binding transcription factor activity, RNA polymerase II-specific, enabled by RELA [curator inference: PMID 14734551]
   occurs in: nucleus [PMID 14734551]
   part of: positive regulation of cytokine production (part of cytokine-mediated signaling pathway) [PMID 14734551]